MNXR196495: amine dehydrogenase (cytochrome c)

Reaction: an aliphatic amine (MNXM1363613) + 2 an oxidized cytochrome c550 (MNXM8481) + H2O (WATER) = an aldehyde (MNXM277) + NH4(+) (MNXM729302) + 2 a reduced cytochrome c550 (MNXM8482)
Not balanced or not checked.
EC numbers: 1.4.2

The same reaction in each source database:
- MetaCyc AMINE-DEHYDROGENASE-RXN (amine dehydrogenase (cytochrome c); amine: (acceptor) oxidoreductase (deaminating); methylamine dehydrogenase; primary-amine dehydrogenase; primary-amine:(acceptor) oxidoreductase (deaminating); primary-amine:acceptor oxidoreductase (deaminating)): an aliphatic amine + H2O + 2 an oxidized cytochrome c550 => an aldehyde + ammonium + 2 a reduced cytochrome c550 + 2 H+
